Organism: Homo sapiens

Regulation collected from pathway and interaction resources:
Signalling regulators without a cited paper, each acts on [this complex]: SHH [CellPhoneDB]

Intercellular roles and location: adhesion, cell adhesion, cell surface, extracellular, plasma membrane, plasma membrane transmembrane, receptor, transmembrane

Target: CDON+PTCH2
Identifier: complex of Q4KMG0_Q9Y6C5